Cyb5r1 (MGI:MGI:1919267)
GO-CAM causal activity model. Organism: Mus musculus.

Other statements:
- Cyb5r1 (located in mitochondrion) [high throughput direct assay: PMID 18614015]